Amino acid-polyamine-organocation (APC) superfamily, L-type amino acid transporter (LAT) (TC 2.A.3.8)
Organism: Homo sapiens
Source: UniProt family, family

Members (7):
- SLC7A11, SLC7A5, SLC7A5P1, SLC7A5P2, SLC7A6, SLC7A7, SLC7A8